Organism: Haemophilus influenzae (strain PittGG)

Sub-pathway: orotate from (S)-dihydroorotate (quinone route)
Step 1 of 1: Dihydroorotate dehydrogenase (quinone), gene pyrD (CGSHiGG_00770), UniProt A5UEP8, EC 1.3.5.2
  (S)-dihydroorotate + a quinone = orotate + a quinol [RHEA:30187]
  Cofactors: FMN
  Location: Cell membrane; Peripheral membrane protein
  Function: Catalyzes the conversion of dihydroorotate to orotate with quinone as electron acceptor.
  Evidence for the pathway: by sequence model

Sub-pathway: UMP from orotate
Step 1 of 2: Orotate phosphoribosyltransferase, gene pyrE (CGSHiGG_04160), UniProt A5UG90, EC 2.4.2.10
  orotidine 5'-phosphate + diphosphate = orotate + 5-phospho-alpha-D-ribose 1-diphosphate [RHEA:10380]
  Cofactors: Mg(2+)
  Evidence for the pathway: by sequence model

Pathway: UMP biosynthesis via de novo pathway (pyrimidine metabolism) in Haemophilus influenzae (strain PittGG).
